*Purine Metabolism in Trypanosoma cruzi Dm28c
Subsystem of iIS312_Trypomastigote, a genome-scale metabolic model of Trypanosoma cruzi Dm28c. It holds 53 reactions and 45 genes.

- ATP C10H12N5O13P3 + Alpha-D-Ribose 5-phosphate → AMP C10H12N5O7P + H+ + 5-Phospho-alpha-D-ribose 1-diphosphate in the cytosol. Phosphoribosylpyrophosphate synthetase (EC 2.7.6.1), encoded by TCDM_01624 or TCDM_02935 or TCDM_04347 or TCDM_07491.
- Adenine + 5-Phospho-alpha-D-ribose 1-diphosphate ⇌ AMP C10H12N5O7P + Diphosphate in the cytosol. Adenine phosphoribosyltransferase (EC 2.4.2.8, 2.4.2.7), encoded by TCDM_01381 or TCDM_01382.
- 5-Amino-1-(5-Phospho-D-ribosyl)imidazole-4-carboxamide + Diphosphate ⇌ 5 Amino 4 imidazolecarboxyamide + 5-Phospho-alpha-D-ribose 1-diphosphate in the cytosol. 1-(5'-Phosphoribosyl)-5-amino-4-imidazolecarboxamide:pyrophosphate phosphoribosyltransferase, encoded by TCDM_01381 or TCDM_01382.
- Guanine + 5-Phospho-alpha-D-ribose 1-diphosphate ⇌ GMP + Diphosphate in the cytosol. Guanine phosphoribosyltransferase (EC 2.4.2.8, 2.4.2.7, 2.4.2.22), encoded by TCDM_01381 or TCDM_01382.
- ATP C10H12N5O13P3 + GMP ⇌ ADP C10H12N5O10P2 + GDP in the cytosol. Guanylate kinase (GMP:ATP) (EC 2.7.4.8), encoded by TCDM_04894 or TCDM_06585.
- ATP C10H12N5O13P3 + Alpha-D-Ribose 5-phosphate → AMP C10H12N5O7P + H+ + 5-Phospho-alpha-D-ribose 1-diphosphate in the peroxisome/glyoxysome. Phosphoribosylpyrophosphate synthetase, encoded by TCDM_01624 or TCDM_02935 or TCDM_04347 or TCDM_07491.
- Hypoxanthine + 5-Phospho-alpha-D-ribose 1-diphosphate → IMP + Diphosphate in the peroxisome/glyoxysome. Hypoxanthine phosphoribosyltransferase (Hypoxanthine), encoded by TCDM_05590.
- H2O + IMP + NAD+ → H+ + NADH + Xanthosine 5'-phosphate in the peroxisome/glyoxysome. IMP dehydrogenase, glycosome, encoded by TCDM_09871. Closed in the default model.
- AMP C10H12N5O7P + H2O ⇌ IMP + Ammonia in the peroxisome/glyoxysome. Adenosine monophosphate deaminase, encoded by TCDM_06911 or TCDM_06912 or TCDM_07353 or TCDM_07809 or TCDM_07810 or TCDM_08771.
- ATP C10H12N5O13P3 + GDP ⇌ ADP C10H12N5O10P2 + GTP in the cytosol. Nucleoside-diphosphate kinase (ATP:GDP) (EC 2.7.4.6), encoded by TCDM_00105 or TCDM_02792.
- ATP C10H12N5O13P3 + UDP ⇌ ADP C10H12N5O10P2 + UTP in the cytosol. Nucleoside-diphosphate kinase (ATP:UDP) (EC 2.7.4.6), encoded by TCDM_00105 or TCDM_02792.
- ATP C10H12N5O13P3 + CDP ⇌ ADP C10H12N5O10P2 + CTP in the cytosol. Nucleoside-diphosphate kinase (ATP:CDP) (EC 2.7.4.6), encoded by TCDM_00105 or TCDM_02792.
- ATP C10H12N5O13P3 + DTDP ⇌ ADP C10H12N5O10P2 + DTTP in the cytosol. Nucleoside-diphosphate kinase (ATP:dTDP) (EC 2.7.4.6), encoded by TCDM_00105 or TCDM_02792.
- ATP C10H12N5O13P3 + DUDP ⇌ ADP C10H12N5O10P2 + DUTP in the cytosol. Nucleoside-diphosphate kinase (ATP:dUDP) (EC 2.7.4.6), encoded by TCDM_00105 or TCDM_02792.
- ATP C10H12N5O13P3 + DCDP ⇌ ADP C10H12N5O10P2 + DCTP in the cytosol. Nucleoside-diphosphate kinase (ATP:dCDP) (EC 2.7.4.6), encoded by TCDM_00105 or TCDM_02792.
- ATP C10H12N5O13P3 + DADP ⇌ ADP C10H12N5O10P2 + DATP in the cytosol. Nucleoside-diphosphate kinase (ATP:dADP) (EC 2.7.4.6), encoded by TCDM_00105 or TCDM_02792.
- ATP C10H12N5O13P3 + IDP ⇌ ADP C10H12N5O10P2 + ITP in the cytosol. Nucleoside diphosphate kinase  ATPIDP (EC 2.7.4.6), encoded by TCDM_00105 or TCDM_02792.
- ATP C10H12N5O13P3 + DIDP; 2'-deoxyinosine-5'-diphosphate(3-) + H+ ⇌ ADP C10H12N5O10P2 + DITP(4-) in the cytosol. Nucleoside-diphophate kinase (ATP:IDP), encoded by TCDM_00105 or TCDM_02792.
- ATP C10H12N5O13P3 → CAMP + Diphosphate in the cytosol. Adenylate cyclase (EC 4.6.1.1), encoded by TCDM_04492 or TCDM_05518 or TCDM_06651 or TCDM_06652 or TCDM_06674 or TCDM_11064 or TCDM_13070.
- ATP + GMP ⇌ ADP + GDP in the endoplasmic reticulum. Guanylate kinase (GMP:ATP), encoded by TCDM_04894 or TCDM_06585.
- ATP C10H12N5O13P3 + DGMP ⇌ ADP C10H12N5O10P2 + DGDP in the cytosol. Deoxyguanylate kinase (dGMP:ATP) (EC 2.7.4.13, 2.7.4.12, 2.7.4.8), encoded by TCDM_04894 or TCDM_06585.
- ATP C10H12N5O13P3 + DGDP ⇌ ADP C10H12N5O10P2 + DGTP in the cytosol. Nucleoside-diphosphate kinase (ATP:dGDP) (EC 2.7.4.6), encoded by TCDM_00105 or TCDM_02792.
- ATP + DGMP ⇌ ADP + DGDP in the endoplasmic reticulum. Deoxyguanylate kinase (dGMP:ATP), encoded by TCDM_04894 or TCDM_06585.
- ATP C10H12N5O13P3 + L-Glutamine + H2O + Xanthosine 5'-phosphate → AMP C10H12N5O7P + L-Glutamate + GMP + 2 H+ + Diphosphate in the cytosol. GMP synthase (EC 6.3.5.2), encoded by TCDM_06857. Closed in the default model.
- ATP + GDP ⇌ ADP + GTP in the nucleus. Nucleoside-diphosphate kinase (ATP:GDP), nuclear (EC 2.7.4.6), encoded by TCDM_00105 or TCDM_02792.
- ATP + UDP ⇌ ADP + UTP in the nucleus. Nucleoside-diphosphate kinase (ATP:UDP), nuclear (EC 2.7.4.6), encoded by TCDM_00105 or TCDM_02792.
- ATP + CDP ⇌ ADP + CTP in the nucleus. Nucleoside-diphosphate kinase (ATP:CDP),nuclear (EC 2.7.4.6), encoded by TCDM_00105 or TCDM_02792.
- ATP + DTDP ⇌ ADP + DTTP in the nucleus. Nucleoside-diphosphate kinase (ATP:dTDP), nuclear (EC 2.7.4.6), encoded by TCDM_00105 or TCDM_02792.
- ATP + IDP ⇌ ADP + ITP in the nucleus. Nucleoside-diphosphate kinase (ATP:IDP), nuclear (EC 2.7.4.6), encoded by TCDM_00105 or TCDM_02792.
- ATP + DIDP; 2'-deoxyinosine-5'-diphosphate(3-) + H+ ⇌ ADP + DITP(4-) in the nucleus. Nucleoside-diphophate kinase (ATP:IDP), encoded by TCDM_00105 or TCDM_02792.
- GDP + Reduced tryparedoxin → DGDP + H2O + Oxidized tryparedoxin in the nucleus. Ribonucleoside-diphosphate reductase (GDP), nuclear (tryparedoxin) (EC 1.17.4.1), encoded by TCDM_04552 or TCDM_08240.
- ATP + DGDP ⇌ ADP + DGTP in the nucleus. Nucleoside-diphosphate kinase (ATP:dGDP), nuclear (EC 2.7.4.6), encoded by TCDM_00105 or TCDM_02792.
- CDP + Reduced tryparedoxin → DCDP + H2O + Oxidized tryparedoxin in the nucleus. Ribonucleoside-diphosphate reductase (CDP), nuclear (tryparedoxin) (EC 1.17.4.1), encoded by TCDM_04552 or TCDM_08241.
- ATP + DCDP ⇌ ADP + DCTP in the nucleus. Nucleoside-diphosphate kinase (ATP:dCDP), nuclear (EC 2.7.4.6), encoded by TCDM_00105 or TCDM_02792.
- Reduced tryparedoxin + UDP → DUDP + H2O + Oxidized tryparedoxin in the nucleus. Ribonucleoside-diphosphate reductase (UDP), nuclear (tryparedoxin) (EC 1.17.4.1), encoded by TCDM_04552 or TCDM_08242.
- ATP + DUDP ⇌ ADP + DUTP in the nucleus. Nucleoside-diphosphate kinase (ATP:dUDP), nuclear (EC 2.7.4.6), encoded by TCDM_00105 or TCDM_02792.
- Adenosine + H2O → Adenine + D-Ribose in the cytosol. Adenosine hydrolase (EC 3.2.2.8, 3.2.2.7, 3.2.2.1), encoded by TCDM_00313. Closed in the default model.
- Guanosine + H2O → Guanine + D-Ribose in the cytosol. Ribosylpyrimidine nucleosidase (EC 3.2.2.8, 3.2.2.1), encoded by TCDM_00313. Closed in the default model.
- Guanine + H2O + H+ → Ammonium + Xanthine in the cytosol. Guanine deaminase (EC 3.5.4.3), encoded by TCDM_04261. Closed in the default model.
- H2O + Inosine → Hypoxanthine + D-Ribose in the cytosol. Inosine hydrolase (EC 3.2.2.8, 3.2.2.2, 3.2.2.1), encoded by TCDM_00313. Closed in the default model.
- H2O + Xanthosine → D-Ribose + Xanthine in the cytosol. Xanthosine hydrolase (EC 3.2.2.1), encoded by TCDM_00313. Closed in the default model.
- ADP + Reduced tryparedoxin → DADP + H2O + Oxidized tryparedoxin in the nucleus. Ribonucleoside-diphosphate reductase, nuclear (tryparedoxin) (EC 1.17.4.1), encoded by TCDM_04552 or TCDM_08240.
- ATP + DADP ⇌ ADP + DATP in the nucleus. Nucleoside-diphosphate kinase (ATP:dADP), nuclear (EC 2.7.4.6), encoded by TCDM_00105 or TCDM_02792.
- L-Aspartate + GTP + IMP → N6-(1,2-Dicarboxyethyl)-AMP + GDP + 2 H+ + Phosphate in the cytosol. Adenylosuccinate synthase (EC 6.3.4.4), encoded by TCDM_08690.
- N6-(1,2-Dicarboxyethyl)-AMP ⇌ AMP C10H12N5O7P + Fumarate in the cytosol. Adenylsuccinate lyase (EC 4.3.2.2), encoded by TCDM_07701.
- (S)-2-[5-Amino-1-(5-phospho-D-ribosyl)imidazole-4-carboxamido]succinate ⇌ 5-Amino-1-(5-Phospho-D-ribosyl)imidazole-4-carboxamide + Fumarate in the cytosol. Adenylosuccinate lyase (EC 4.3.2.2), encoded by TCDM_07701.
- Adenosine + ATP C10H12N5O13P3 → ADP C10H12N5O10P2 + AMP C10H12N5O7P + H+ in the cytosol. Adenosine kinase (EC 2.7.1.74, 2.7.1.20), encoded by TCDM_01513 or TCDM_02507. Closed in the default model.
- Adenosine + ATP C10H12N5O13P3 ⇌ ADP C10H12N5O10P2 + AMP C10H12N5O7P + H+ in the peroxisome/glyoxysome. Adenosine kinase, encoded by TCDM_01513 or TCDM_02508.
- Adenosine + ATP C10H12N5O13P3 ⇌ ADP C10H12N5O10P2 + AMP + H+ in the mitochondria. Adenosine kinase, mitochondria (EC 2.7.1.74, 2.7.1.20), encoded by TCDM_01513 or TCDM_02509.
- Adenosine + ATP ⇌ ADP + AMP + H+ in the endoplasmic reticulum. Adenosine kinase, encoded by TCDM_01513 or TCDM_02510.
- ATP C10H12N5O13P3 + Deoxyadenosine → ADP C10H12N5O10P2 + DAMP + H+ in the cytosol. Deoxyadenosine kinase (EC 2.7.1.74, 2.7.1.145, 2.7.1.76), no gene assigned.
- AMP C10H12N5O7P + ATP C10H12N5O13P3 ⇌ 2 ADP C10H12N5O10P2 in the cytosol. Adenylate kinase (EC 2.7.4.3), encoded by TCDM_03235 or TCDM_04158 or TCDM_08877 or TCDM_13770 or TCDM_13973 or TCDM_14420.
- AMP + ATP C10H12N5O13P3 ⇌ 2 ADP C10H12N5O10P2 in the mitochondria. Adenylate kinase  mitochondrial (EC 2.7.4.3), encoded by TCDM_03235 or TCDM_04158 or TCDM_08877 or TCDM_13770 or TCDM_13973 or TCDM_14420.

Genes: TCDM_01624, TCDM_02935, TCDM_04347, TCDM_07491, TCDM_00105, TCDM_02792, TCDM_04492, TCDM_05518, TCDM_06651, TCDM_06652, TCDM_06674, TCDM_11064, TCDM_13070, TCDM_04894, TCDM_06585, TCDM_06857, TCDM_04261, TCDM_04552, TCDM_08240, TCDM_08241, TCDM_08242, TCDM_00313, TCDM_01381, TCDM_01382, TCDM_08690, TCDM_01513, TCDM_02507, TCDM_02508, TCDM_02509, TCDM_02510, TCDM_05590, TCDM_03235, TCDM_04158, TCDM_08877, TCDM_13770, TCDM_13973, TCDM_14420, TCDM_07701, TCDM_09871, TCDM_06911, TCDM_06912, TCDM_07353, TCDM_07809, TCDM_07810, TCDM_08771